A compound

## Reactions
Fenbendazole + [Reduced NADPH---hemoprotein reductase] + Oxygen <=> this compound + [Oxidized NADPH---hemoprotein reductase] + H2O (R12071, EC 1.14.14.75)

This compound is 4'-Hydroxyfenbendazole.
KEGG compound C21884
Also called: Methyl [5-(4-hydroxyphenylsulfanyl)-1H-benzimidazol-2-yl]carbamate
